Reaction: diphosphate (MNXM11) + N(6)-(dimethylallyl)adenosine 5'-triphosphate (MNXM3671) = dimethylallyl diphosphate (MNXM132) + ATP (MNXM3)
Mass and charge balanced.
Compounds:
- diphosphate (MNXM11; chebi:33019), HO7P2, charge -3, SMILES [H]OP(=O)([O-])OP(=O)([O-])[O-]
- N(6)-(dimethylallyl)adenosine 5'-triphosphate (MNXM3671; chebi:73532), C15H20N5O13P3, charge -4, SMILES CC(C)=CCNC1=NC=NC2=C1N=CN2[C@@H]1O[C@H](COP(=O)([O-])OP(=O)([O-])OP(=O)([O-])[O-])[C@@H](O)[C@H]1O
- dimethylallyl diphosphate (MNXM132; chebi:57623), C5H9O7P2, charge -3, SMILES CC(C)=CCOP(=O)([O-])OP(=O)([O-])[O-]
- ATP (MNXM3; chebi:30616), C10H12N5O13P3, charge -4, SMILES NC1=NC=NC2=C1N=CN2[C@@H]1O[C@H](COP(=O)([O-])OP(=O)([O-])OP(=O)([O-])[O-])[C@@H](O)[C@H]1O

The same reaction in each source database:
- KEGG: Dimethylallyl diphosphate + ATP <=> Isopentenyladenosine-5'-triphosphate + Diphosphate
- MetaCyc: prenyl diphosphate + ATP => N6-(Delta2-isopentenyl)-adenosine 5'-triphosphate + diphosphate
- Rhea: dimethylallyl diphosphate + ATP = N(6)-(dimethylallyl)adenosine 5'-triphosphate + diphosphate
- SABIO-RK: ATP + Dimethylallyl diphosphate = Diphosphate + N6-(delta2-Isopentenyl)-adenosine 5'-triphosphate
- ModelSEED: ATP + DMAPP = PPi + H+ + Isopentenyl-ATP

Names: 2-isopentenyl-diphosphate:ATP delta2-isopentenyltransferase; dimethylallyl-diphosphate:ATP dimethylallyltransferase; 2-Isopentenyl-diphosphate:ATP delta2-isopentenyltransferase; R08051; RXN-4303.d; RXN-4303.m; adenylate dimethylallyltransferase (ADP/ATP-dependent); adenylate dimethylallyltransferase (AMP-dependent)
EC numbers: 2.5.1.-; 2.5.1.112 (adenylate dimethylallyltransferase (ADP/ATP-dependent)); 2.5.1.27 (adenylate dimethylallyltransferase (AMP-dependent))
Source identifiers: KEGG R08051, MetaCyc RXN-4303, Rhea 36331, SABIO-RK 7652, ModelSEED rxn07841, ModelSEED rxn28285, ModelSEED rxn28286
MetaNetX MNXR111632
